Ortholog: membrane fusion protein, cation efflux system
KEGG ortholog K11327
Symbol: nrsB

[Pathways]
Two-component system (map02020)

[Genes in model organisms]
Synechocystis sp. PCC 6803: slr0793
